Prasugrel Hydrochloride
organism not stated, Comparative Toxicogenomics Database, MeSH D000068799

Prasugrel Hydrochloride metabolite results in decreased activity of protein:
- P2RY12 (PMID 22692976)
